MNXR195848: R05416

Reaction: 2-Hydroxy-6-oxo-octa-2,4-dienoate + H(+) = 3-ethylcatechol + O2
Mass and charge balanced.
Compounds:
- 2-Hydroxy-6-oxo-octa-2,4-dienoate (MNXM1364324; seedM:cpd04393), C8H9O4, charge -1, SMILES CCC(=O)CC=CC(=O)C(=O)[O-]
- H(+) (MNXM1; mnx:PROTON), H, charge 1, SMILES [H+]
- 3-ethylcatechol (MNXM3484; chebi:16572), C8H10O2, charge 0, SMILES CCC1=C(O)C(O)=CC=C1
- O2 (MNXM735438; chebi:15379), O2, charge 0, SMILES O=O
EC numbers: 1.13.11.-

The same reaction in each source database:
- ModelSEED rxn03716 (R05416): O2 + 3-Ethylcatechol = H+ + 2-Hydroxy-6-oxo-octa-2,4-dienoate
